Ceftriaxone
organism not stated, Comparative Toxicogenomics Database, MeSH D002443

Ceftriaxone binds to protein:
- ALB (PMID 16485100)

Effects on cell and tissue processes:
- Ceftriaxone results in decreased leukocyte chemotaxis, in Neutrophils (PMID 12041742)
